Reaction: 3-mercaptolactic acid-cysteine disulfide (MNXM10053) [side 1] = 3-mercaptolactic acid-cysteine disulfide (MNXM10053) [side 2]
Mass and charge balanced. Transport between compartments.
Compounds:
- 3-mercaptolactic acid-cysteine disulfide (MNXM10053; chebi:140723), C6H11NO5S2, charge 0, SMILES N[C@@H](CSSCC(O)C(=O)O)C(=O)O

The same reaction in each source database:
- BiGG: 3-mercaptolactate-cysteine disulfide [model boundary] = 3-mercaptolactate-cysteine disulfide [extracellular]
- BiGG: 3-mercaptolactate-cysteine disulfide [extracellular] = 3-mercaptolactate-cysteine disulfide [cytosol]
- VMH: 3-mercaptolactate-cysteine disulfide [cytosol] => 3-mercaptolactate-cysteine disulfide [extracellular]

Names: 3-mercaptolactate-cysteine disulfide exchange; 3-mercaptolactate-cysteine disulfide transport, extracellular

Source identifiers: BiGG EX_mercplaccys_e, BiGG MERCPLACCYSt, VMH MERCPLACCYSt
MetaNetX MNXR101467
